Metabolic effects of PD-1 in myeloid cells
Effects of PD-1 Signaling on Immunometabolic Reprogramming. Vassiliki A. Boussiotis, et al. Immunometabolism. ;4(2):e220007. PMC8975241, F3

(A) PD-1 triggering on monocytes results in impaired Bruton’s tyrosine kinase (BTK) signaling, glycolysis and phagocytosis. PD-1 pathway blockade reverts this metabolic dysfunction. TLR: Toll-Like Receptor. (B) Granulocyte/macrophage progenitors (GMPs), which accumulate during cancer-driven emergency myelopoiesis express PD-1, which compromised growth factor-mediated signaling and metabolic activity, preserving an immature state and giving rise to myeloid-derived suppressor cells (MDSCs). PD-1 ablation or blockade prevents MDSC accumulation, and promotes effector differentiation. These effects are correlated with increased metabolic activity of glycolysis, pentose phosphate pathway (PPP), and TCA cycle and elevated cholesterol, a key enhancer of antigen-presenting function.
